LINC02903 (Homo sapiens): relations recorded in Comparative Toxicogenomics Database

LINC02903 is affected by benzo[a]pyrene [PMID 27901495]; cadmium atom [PMID 24376830].